RHEA:80719: polyprenol dehydrogenase [NAD(P)H]

Enzyme classification: EC 1.1.1.441, polyprenol dehydrogenase [NAD(P)H]
Equation: a di-trans,poly-cis-polyprenol + NAD(+) = a di-trans,poly-cis-polyprenal + NADH + H(+)
Left side:
- a di-trans,poly-cis-polyprenol: POLYMER:19496; formula C20H34O(C5H8)n-1, charge (0)(0)n-1; polymer of CHEBI:67132
- NAD(+) [NAD(1−)]: CHEBI:57540; formula C21H26N7O14P2, charge -1; SMILES NC(=O)c1ccc[n+]([C@@H]2O[C@H](COP(=O)([O-])OP(=O)([O-])OC[C@H]3O[C@@H](n4cnc5c(N)ncnc54)[C@H](O)[C@@H]3O)[C@@H](O)[C@H]2O)c1
Right side:
- a di-trans,poly-cis-polyprenal: POLYMER:19536; formula C20H32O(C5H8)n-1, charge (0)(0)n-1; polymer of CHEBI:231623
- NADH [NADH(2−)]: CHEBI:57945; formula C21H27N7O14P2, charge -2; SMILES NC(=O)C1=CN([C@@H]2O[C@H](COP(=O)([O-])OP(=O)([O-])OC[C@H]3O[C@@H](n4cnc5c(N)ncnc54)[C@H](O)[C@@H]3O)[C@@H](O)[C@H]2O)C=CC1
- H(+) [hydron]: CHEBI:15378; formula H, charge 1; SMILES [H+]
Status: approved, chemically balanced.
Gene Ontology function: GO:0160196 polyprenol dehydrogenase (NAD+) activity
Cross-references: KEGG R13402; MetaCyc RXN-24567
Specific form of: a primary alcohol + NAD(+) = an aldehyde + NADH + H(+) (RHEA:10736)

Enzymes curated in Swiss-Prot (3 proteins, 3 organisms):
- Homo sapiens (Human): DHRSX, Polyprenol dehydrogenase (Q8N5I4; physiological direction left-to-right; experimental; PMID:38821050)
- Danio rerio (Zebrafish) (Brachydanio rerio): dhrsx, Polyprenol dehydrogenase (B8A5W4; physiological direction left-to-right; by similarity)
- Mus musculus (Mouse): Dhrsx, Polyprenol dehydrogenase (Q8VBZ0; physiological direction left-to-right; by similarity)

Literature: PMID:38821050
